RIPPLY1
Organism: Homo sapiens
Identifier: Q0D2K3
Protein name: Protein ripply1

Regulation collected from pathway and interaction resources:
1. AR (Androgen receptor) regulates transcription of RIPPLY1 [HTRIdb; PMID 20610535]
2. Binding partners, no direction known: MDFI [HuRI, IntAct; PMID 25416956, 32296183]; THAP1 [HuRI, IntAct; PMID 25416956, 32296183]; TLE5 [HINT, HuRI; PMID 33961781]; TRAF2 [HuRI, IntAct; PMID 25416956, 32296183]

Intercellular roles and location: intracellular